Glucose metabolism in astrocytes
Astrocyte metabolism and signaling pathways in the CNS. Yong-mei Zhang, et al. Front Neurosci. 2023;17(NA):1217451. PMC10507181, F1

Glucose metabolism in astrocytes. (A) Glucose is transported from the blood brain barrier (BBB) to astrocytes and neurons through glucose transporters (GLUTs) and phosphorylated to glucose-6-phosphate (G6P). G6P enters different pathways, such as glycolysis, the astrocyte-neuron lactate shuttle, the pentose-phosphate pathway (PPP), and the oxidative phosphorylation pathway. (B) In the PPP, G6P catalyzes ribulose-5-phosphate (R5P), converting nicotinamide adenine dinucleotide phosphate (NADP) + to NADPH at the same time. Concurrently, R5P can also be converted to glyceraldehyde-3-phosphate and fructose-6-phosphate (F6P), the latter of which can isomerize back to G6P. (C) The astrocyte-neuron lactate shuttles provide energy for neuron activity. Lactate is transferred from astrocytes into neurons through monocarboxylic acid transporters (MCTs) and is converted to pyruvate to generate ATP in mitochondria. (D) The oxidative phosphorylation pathway in astrocytes converts G6P to pyruvate, which undergoes oxidative decarboxylation to form acetyl-CoA and then enters the tricarboxylic acid (TCA) cycle to generate ATP in mitochondria. MPC1, mitochondrial pyruvate carrier 1; HK, hexokinase; GP, glycogen phosphorylase; LDH1, lactate dehydrogenase 1.

Automatic matches of the figure's words to Homo sapiens gene names (unchecked): SLC2A3, SLC2A1, GNAS, GNAL, DECR1, SLC16A1, MCAT, MCPH1, ATP8A2, MPC1, ADRB2
